# Azarole (USAN)
KEGG drug D03030

[Properties]
  Formula: C14H12N4
  Exact mass: 236.1062
  Mol weight: 236.27

[Efficacy]
  Immunomodulator

[Cross-references]
  CAS: 55872-82-7
  PubChem: 17397185
  LigandBox: D03030
  NIKKAJI: J11.054J
